Relations of Homo sapiens MDP1 in Comparative Toxicogenomics Database, through Pathway Commons
Gene-to-gene relations here were derived automatically, often by joining two papers through a shared chemical. They need not mean that one gene acts on the other.

MDP1 has its expression controlled by INS [PMID 28628672].
MDP1 is affected by 3-isobutyl-1-methyl-7H-xanthine [PMID 28628672]; 4,4'-sulfonyldiphenol [PMID 28628672]; Arsenic [PMID 25304211]; CGP 52608 [PMID 28238834]; N(alpha)-methyl-L-tryptophan [PMID 31054353]; atrazine [PMID 22378314]; benzo[a]pyrene [PMID 27901495]; cisplatin [PMID 27392435]; copper(II) sulfate [PMID 19549813]; cyclosporin A [PMID 25562108]; dexamethasone [PMID 28628672]; dicrotophos [PMID 28302478]; doxorubicin [PMID 29803840]; indometacin [PMID 28628672]; methylmercury chloride [PMID 28001369]; valproic acid [PMID 23179753].
MDP1 is in a complex with RORA.